Twenty Novel Disease Group-Specific and 12 New Shared Macrophage Pathways
Twenty Novel Disease Group-Specific and 12 New Shared Macrophage Pathways in Eight Groups of 34 Diseases Including 24 Inflammatory Organ Diseases and 10 Types of Tumors. Bin Lai, et al. Front Immunol. 2019;10:2612. PMC6880770, Figure 6

(A) Mechanism VI: The macrophages from peritoneum, lung, liver, and spleen upregulate more trained immunity (innate immune memory)-related metabolic genes than that of adipose tissues, and the macrophages from peritoneum, small intestine, and adipose tissues upregulate more trained immunity-related metabolic genes than bone marrow macrophages (For detailed expression data, see ). (B) Ingenuity pathway–Venn Diagram analyses show that the macrophages (Mφ) from peritoneum, lung, liver, spleen, and intestine upregulate more shared trained immunity regulators such as mevalonate pathway regulators than Mφ from bone marrow. (C) The expression changes of 19 new enzymes involved in intracellular immunometabolism pathways (IMPs) and trained immunity pathways (TIPs) of M1 Mφ and 6 new enzymes involved in IMPs and TIPs of M2 Mφ may be the mechanisms underlying the higher M1 Mφ proinflammatory status of lung, liver, spleen, and intestine and the disease group-specific pathways and shared disease pathways (PMIDs:28381829; 27396447;26694790; 30679807; 28396078). The green boxes are bioenergetics pathways (), and the blue boxes are trained immunity pathways (A). SLC1A5, GLUT1, LDH, PDH, ACLY, and CPT1A are mentioned in previous studies. However, IDH is found to decrease in M1, but not sure in M2. *25 others (bolded and underlined) are not found in the reviews listed above.

Automatic matches of the figure's words to Homo sapiens gene names (unchecked): AN, ACLY, SPEN, FOS, ACADL, TH, ACE, MVD, PMVK, INA, HADHA, HADH, GAL
